Reaction: N-methylputrescine (MNXM2704) + O2 (MNXM735438) + H2O (WATER) = 4-methylaminobutanal (MNXM5844) + NH4(+) (MNXM729302) + H2O2 (MNXM732620)
Mass and charge balanced.
Compounds:
- N-methylputrescine (MNXM2704; chebi:58039), C5H16N2, charge 2, SMILES C[NH2+]CCCC[NH3+]
- O2 (MNXM735438; chebi:15379), O2, charge 0, SMILES O=O
- H2O (WATER; mnx:WATER), H2O, charge 0, SMILES [H]O[H]
- 4-methylaminobutanal (MNXM5844; chebi:190141), C5H12NO, charge 1, SMILES C[NH2+]CCCC=O
- NH4(+) (MNXM729302; chebi:28938), H4N, charge 1, SMILES [H][N+]([H])([H])[H]
- H2O2 (MNXM732620; chebi:16240), H2O2, charge 0, SMILES [H]OO[H]

The same reaction in each source database:
- KEGG: N-Methylputrescine + Oxygen + H2O <=> 4-Methylaminobutanal + Hydrogen peroxide + Ammonia
- MetaCyc: N-methylputrescine + H2O + dioxygen => N-methylaminobutanal + ammonium + hydrogen peroxide
- Rhea: N-methylputrescine + O2 + H2O = 4-methylaminobutanal + H2O2 + NH4(+)
- SABIO-RK: H2O + O2 + N-Methylputrescine = NH3 + H2O2 + 4-Methylaminobutanal
- ModelSEED: H2O + O2 + N-Methylputrescine = NH3 + H2O2 + 4-Methylaminobutanal
- ModelSEED: H2O + O2 + N-Methylputrescine = H2O2 + 4-Methylaminobutanal + NH4+

Names: R05334; primary-amine oxidase; diamine oxidase
EC numbers: 1.4.3.21 (primary-amine oxidase); 1.4.3.22 (diamine oxidase)
Source identifiers: KEGG R05334, MetaCyc RXN-8244, Rhea 71015, SABIO-RK 4942, ModelSEED rxn03639, ModelSEED rxn42677
MetaNetX MNXR109492
